Pathway figure: Appetite for destruction: E3 ubiquitin-ligase protection in cardiac disease
Paper: Appetite for destruction: E3 ubiquitin-ligase protection in cardiac disease. Monte S Willis, et al. Future Cardiol. ;4(1):65-75. PMC2699281, F2
Text mining of the figure suggests these Homo sapiens genes: BAX, MDM2, MDM4

Caption: The transcription factor p53 regulates the induction of apoptosis by regulating BAX, PUMA and APAF-1 expression. The permeability of the mitochondria and subsequent release of cytochrome C is regulated by a balance between antiapoptotic (i.e., BCL-2) and proapoptotic (i.e., BAX) factors. The increase of the proapoptotic BAX and its effector molecule, PUMA, in response to p53, interacts with and overcomes the antiapoptotic BCL-2, resulting in the release of mitochondrial cytochrome C. Cytochrome C, together with ATP and APAF-1, acts to activate caspase 9 in the activation of apoptosis through the intrinsic pathway. APAF: Apoptotic protease-activating factor; BAX: BCL-2-associated X protein; BCL-2: B-cell lymphoma-2 protein; CHIP: Carboxyl terminus of Hsp70-interacting protein; MDM: Murine double minute; PUMA: p53-upregulated modulator of apoptosis.
